SynGO synapse annotation of Cd2ap
Organism: Mus musculus
Type: Gene Ontology causal activity model
Rationale: "CA2AP plays a role in Synaptic Proteostasis" Firstly, in this study, the authors carried out experiments with Cindr gene (fly homolog of the Alzheimer's risk gene CD2AP) and they observed that: Cindr is required for synaptic maturation (high lethality in cindr homozygotes phenotypes). They demonstrated an incomplete boutons differentiation in mutant phenotypes of cindr (Figs 2D, 2F, S2D and S3B), less active zones (Fig S6E) and abnormal synaptic terminals elongation (Fig S6B and S6E); also less synaptic vesicle endocytosis. But mainly, they observed that the loss of cindr provokes increases of Synapsin and PMCA proteins (Figs 5A and 5B) and a reduction of 14-3-3zheta protein, all related to defects in proteasome function. After they observed in (Figures 7A and 7B) elevations in the synaptic proteins Synapsin-1 and Synaptophysin, also of an increase of PMCA or reduction of 14-3-3 protein levels in brain homogenates prepared from 5-month-old Cd2ap null animals, like previously for Drosophila findings. Also, in Fig 7C they confirmed the reduction of ubiquitin-proteasome system activity in Cd2ap null mice, through in vitro proteasome assay. In conclusion, they hypothesize that CD2AP/Cindr regulate/play a role in synaptic proteostasis. 20/01/2021 Dnyanada: The annotation uses both drosophila and mouse biological systems, CD2AP_MOUSE was used as the Uniprot identifier for this annotation.. Experimental description: Cd2apKO mouse used previously in PMID: 10514378 Mice lacking CD2AP were generated by replacing the exon encoding the first SRC homology 3 (SH3) domain of CD2AP with a neomycin resistance gene. Homozygous CD2AP knockout (KO) mice were generated from heterozygous mice with a normal frequency of 25%.
Gene products: Cd2ap

Annotated activities:
1. activity of Cd2ap [PMID 31412248]
   part of: synapse organization (occurs in neuromuscular junction) [PMID 31412248]